Organism: Escherichia coli
Category: Metabolite Pathway / Metabolic

## Description
Fatty acid oxidation is also known as beta-oxidation. Fatty acids are an important energy source because they are anhydrous and can be reduced. Fatty acids are good sources of energy as they yield more energy than carbohydrates. The fatty acid oxidation pathway degrades fatty acids into acetyl-CoA under anaerobic and aerobic conditions. Enzymes of this pathway can process short and long chain fatty acids. The first step in the pathway is the conversion of acyl-CoA to enoyl-CoA. The pathway continues in a cycle, each turn removing two carbon atoms from the input acyl-CoA to produce acetyl-CoA. Each turn also produces NADH.

## Reactions
1. Coenzyme A + Capric acid + Adenosine triphosphate => Adenosine monophosphate + Decanoyl-CoA; catalysed by Short-chain-fatty-acid--CoA ligase (fadK)
2. an oxidized electron-transfer flavoprotein + Hydrogen Ion + Decanoyl-CoA => (2E)-Decenoyl-CoA + Reduced electron-transfer flavoprotein; spontaneous
3. (2E)-Decenoyl-CoA => (S)-Hydroxydecanoyl-CoA + Water; catalysed by 2,3-dehydroadipyl-CoA hydratase (paaF)
4. (S)-Hydroxydecanoyl-CoA => (2E)-Decenoyl-CoA; catalysed by FadJ component of anaerobic fatty acid oxidation complex (fadJ), Fatty acid oxidation complex subunit alpha (fadB)
5. (S)-Hydroxydecanoyl-CoA + NAD => NADH + 3-Oxodecanoyl-CoA + Hydrogen Ion; catalysed by 2,3-dehydroadipyl-CoA hydratase (paaF)
6. Coenzyme A + 3-Oxodecanoyl-CoA => Lauroyl-CoA + Acetyl-CoA; catalysed by acetyl-CoA C-acyltransferase (fadA, fadI)

## Linked pathways
fatty acid oxidation (laurate) (SMP01036)

## Proteins
3-ketoacyl-CoA thiolase (fadA, P21151); Short-chain-fatty-acid--CoA ligase (fadK, P38135); Fatty acid oxidation complex subunit alpha (fadB, B7L9A7); 3-ketoacyl-CoA thiolase_ (fadI, P76503); 2,3-dehydroadipyl-CoA hydratase (paaF, P76082); Fatty acid oxidation complex subunit alpha_ (fadJ, P77399)

## Metabolites
(2E)-Decenoyl-CoA; (S)-Hydroxydecanoyl-CoA; 3-Oxodecanoyl-CoA; Acetyl-CoA; Adenosine monophosphate; Adenosine triphosphate; Capric acid; Coenzyme A; Decanoyl-CoA; Hydrogen Ion; Lauroyl-CoA; NAD; NADH; Reduced electron-transfer flavoprotein; Water; an oxidized electron-transfer flavoprotein

## References
PMID 12535077, PMID 6271734, PMID 15213221, PMID 9748275, PMID 9097039, PMID 9278503, PMID 16738553, PMID 9205837, PMID 2191949, PMID 2204034, PMID 1699931, PMID 19165319

Pathway: Fatty Acid Oxidation (Decanoate) (SMP0001034, PW001018)